Gluconeogenesis in Herbaspirillum seropedicae

Class: Carbohydrate biosynthesis

Member: Fructose-1,6-bisphosphatase class 1, gene fbp, UniProt A2RQ29, EC 3.1.3.11
  beta-D-fructose 1,6-bisphosphate + H2O = beta-D-fructose 6-phosphate + phosphate [RHEA:11064]
  Cofactors: Mg(2+)
  Location: Cytoplasm
  Evidence for the pathway: by sequence model
